D-alanine degradation in Burkholderia pseudomallei (strain 1106a)

Class: Amino-acid degradation

Sub-pathway: NH(3) and pyruvate from D-alanine
Step 1 of 1: D-amino acid dehydrogenase, gene dadA (BURPS1106A_2925), UniProt A3NXU9, EC 1.4.99.-
  a D-alpha-amino acid + A + H2O = a 2-oxocarboxylate + AH2 + NH4(+) [RHEA:18125]
  Cofactors: FAD
  Function: Oxidative deamination of D-amino acids.
